Pathway: lipopolysaccharide biosynthesis
Organism: Anaeromyxobacter dehalogenans (strain 2CP-C)

Class: Bacterial outer membrane biogenesis

Member: 3-deoxy-manno-octulosonate cytidylyltransferase, gene kdsB (Adeh_4175), UniProt Q2IH80, EC 2.7.7.38
  3-deoxy-alpha-D-manno-oct-2-ulosonate + CTP = CMP-3-deoxy-beta-D-manno-octulosonate + diphosphate [RHEA:23448]
  Location: Cytoplasm
  Function: Activates KDO (a required 8-carbon sugar) for incorporation into bacterial lipopolysaccharide in Gram-negative bacteria.
  Evidence for the pathway: by sequence model
